Organism: Yersinia enterocolitica serotype O:8 / biotype 1B (strain NCTC 13174 / 8081)

Sub-pathway: glycine from L-serine
Step 1 of 1: Serine hydroxymethyltransferase, gene glyA (YE1047), UniProt A1JKP3, EC 2.1.2.1
  (6R)-5,10-methylene-5,6,7,8-tetrahydrofolate + glycine + H2O = (6S)-5,6,7,8-tetrahydrofolate + L-serine [RHEA:15481]
  Cofactors: pyridoxal 5'-phosphate
  Location: Cytoplasm
  Function: Catalyzes the reversible interconversion of serine and glycine with tetrahydrofolate (THF) serving as the one-carbon carrier. This reaction serves as the major source of one-carbon groups required for the biosynthesis of purines, thymidylate, methionine, and other important biomolecules. Also exhibits THF-independent aldolase activity toward beta-hydroxyamino acids, producing glycine and aldehydes, via a retro-aldol mechanism.
  Evidence for the pathway: by sequence model

Pathway: glycine biosynthesis (amino-acid biosynthesis) in Yersinia enterocolitica serotype O:8 / biotype 1B (strain NCTC 13174 / 8081).
